# STX4
Organism: Homo sapiens
Identifier: Q12846
Protein name: Syntaxin-4

Regulation collected from pathway and interaction resources:
- STXBP4 (Syntaxin-binding protein 4) activates (majority of sources) or inhibits STX4 [HPRD, SIGNOR, Wang; PMID 10394363, 12855681, 15753124]
- TXLNA (Alpha-taxilin) acts on STX4 [Cellinker, HPRD, ICELLNET; PMID 12558796]
- Binding partners, no direction known: BET1 [HuRI, IntAct; PMID 25416956, 32296183]; CYBRD1 [HINT, IntAct; PMID 25910212, 21516116, 25416956]; GOSR2 [HuRI, IntAct; PMID 25416956, 32296183]; NAPA [HINT, HPRD, InnateDB, IntAct, SPIKE; PMID 30833792, 33961781, 35271311, 16189514]; NAPB [HuRI, IntAct; PMID 25416956, 32296183]; RAB11A [HPRD, SPIKE; PMID 12435603, 16189514]; RAB4A [HPRD, SPIKE; PMID 11063739, 16189514]; RAB5A [HPRD, SPIKE; PMID 11884531, 16189514]; SEC22A [HuRI, IntAct; PMID 25416956, 32296183]; SEC22B [HINT, HuRI, IntAct; PMID 22153078, 32296183]; SNAP23 [HINT, HPRD, Lit-BM-17, SPIKE; PMID 10713150, 10961877, 12651853, 12828989, 8663154, 9168999, 9852078, 9815132, 10820264, 12556468, 16189514]; SNAP25 [HINT, HPRD, SPIKE; PMID 10194441, 8663154, 9852078, 8760387, 9168999, 16189514]; STX12 [HINT, HuRI, IntAct; PMID 33961781, 25416956, 31515488, 32296183]; STX2 [HuRI, IntAct; PMID 32296183]; STX3 [HuRI, IntAct; PMID 25416956, 29892012, 31515488, 32296183]; STX5 [HuRI, IntAct; PMID 25416956, 32296183]; STX6 [HINT, HuRI, IntAct; PMID 33961781, 21516116, 25416956, 32296183]; STX7 [HINT, HuRI, IntAct; PMID 33961781, 21516116, 25416956, 32296183]; STX8 [HINT, HuRI, IntAct; PMID 33961781, 25416956, 32296183]; STXBP3 [HINT, HPRD, Lit-BM-17; PMID 12832401, 33961781, 10194441, 12773094]; STXBP5 [HPRD, InnateDB, Lit-BM-17; PMID 12832401, 25244094]; STXBP6 [HPRD, SPIKE; PMID 12145319, 16189514]; SYT4 [HPRD, SPIKE; PMID 10397765, 16189514]; VAMP1 [HINT, HuRI; PMID 8760387]; VAMP2 [BioGRID, HINT, HPRD, HuRI, IntAct, KEGG, Lit-BM-17; PMID 12517971, 12417022, 30217970, 8760387, 8770861, 25416956, 32296183, 10194441, 10820264]; VAMP3 [HINT, HPRD, HuRI, IntAct, Lit-BM-17, SPIKE; PMID 12130530, 12828989, 35271311, 10820264, 16189514, 25416956, 32296183]; VAMP4 [HINT, HPRD, HuRI, IntAct, SPIKE; PMID 33961781, 16189514, 25416956, 32296183]; VAMP5 [HINT, HuRI, IntAct; PMID 30833792, 33961781, 25416956, 32296183]; VTI1B [HuRI, IntAct; PMID 25416956, 32296183]

Intercellular roles and location: ecm, intracellular, plasma membrane, receptor, transmembrane, transmembrane predicted
NetPath pathways: Epidermal growth factor receptor (EGFR)